Curated chemical-gene interactions, Comparative Toxicogenomics Database
Organism: Xenopus laevis

Interactions in context:
- the compound inhibits the reaction [[6-fluorotestosterone co-treated with Norgestrel] binds to and results in increased activity of AR.L protein] (PMID 33049310)
- the compound binds to and results in increased activity of ESR1.L protein (PMID 33049310)
- the compound binds to and results in increased activity of ESR2.L protein (PMID 33049310)

Compound: Estriol (MeSH D004964)
